UDP-N-acetyl-D-glucosam biosynthesis II

Organism: Mus musculus
Source: MouseCyc (gene list; steps from MetaCyc)

Identifier: UDPNACETYLGALSYN-PWY
Synonyms: UDP-N-acetylgalactosamine biosynthesis; hexosamine biosynthetic pathway
Pathway class: UDP-N-acetyl-D-glucosamine Biosynthesis
Part of: chitin biosynthesis
Expected taxonomic range: Eukaryota
References: PMID 20559485, 14555471, 16408321

Summary (from the reference record of this pathway):
In both eukaryotes and prokaryotes, sugar and amino sugar residues are converted to sugar nucleotides prior to their incorporation into structural polysaccharides via UDP-sugar transferases. In this pathway, UDP-N-acetyl-D-glucosamine (UDP-GlcNAc) is the amino sugar nucleotide donor of N-acetyl-D-glucosamine (GlcNAc) residues for the biosynthesis of glycosylated proteins and cell surface structures. Two variations of this pathway exist, one in eukaryotes and one in prokaryotes. In the eukaryotic pathway shown here, fructose-6-phosphate produced during glycolysis (see pathway glycolysis III (from glucose)) is transaminated and isomerized to glucosamine-6-phosphate, followed by acetylation to N-acetyl-D-glucosamine-6-phosphate, isomerization to N-acetyl-D-glucosamine-1-phosphate, and uridylation to UDP-GlcNAc. In prokaryotes, the first and last reactions are similar to those of eukaryotes, but in the second and third reactions, glucosamine-6-phosphate is isomerized to glucosamine-1-phosphate, followed by its N acetylation to N-acetyl-D-glucosamine-1-phosphate (see pathway UDP-N-acetyl-D-glucosamine biosynthesis I). Reviewed in [PMID 16408321].

In eukaryotes this cytosolic pathway is highly regulated. UDP-GlcNAc donates GlcNAc residues for the biosynthesis of several classes of compounds, including N-linked glycans (see pathway protein N-glycosylation (eukaryotic, high mannose)), glycosylphosphatidylinositol (GPI)-anchored proteins, glycolipids, and chitin, a homopolymer of GlcNac (in [PMID 14555471]). This pathway has been well studied both genetically and biochemically in yeast. The first committed, rate-limiting, step in hexosamine de novo biosynthesis is catalyzed by glucosamine-6-phosphate synthase (glutamine-fructose-6-phosphate amidotransferase). It is essentially irreversible and is regulated at the transcriptional and posttranslational levels, including feedback inhibition by UDP-GlcNAc (reviewed in [PMID 16408321]).

In some bacteria, some fungi (but not yeast), and metazoa, UDP-GlcNAc can be converted to UDP-N-acetyl-D-galactosamine by UDP-N-acetyl-D-glucosamine 4-epimerase. N-acetyl-D-galactosamine is a component of several different kinds of cell surface structures and glycosylated proteins (see pathway UDP-N-acetyl-D-galactosamine biosynthesis I). A UDP-N-acetylglucosamine 2-epimerase (EC 5.1.3.14) produces UDP-N-acetyl-D-mannosamine for N-glycosylated mannoprotein biosynthesis. Reviewed in [PMID 16408321].

Steps:
1. D-glucopyranose + ATP => D-glucopyranose 6-phosphate + ADP + H+ (EC 2.7.1.1, 2.7.1.2; GLUCOKIN-RXN)
2. α-D-glucose 6-phosphate <=> β-D-fructofuranose 6-phosphate (EC 5.3.1.9; PGLUCISOM-RXN)
3. L-glutamine + β-D-fructofuranose 6-phosphate <=> L-glutamate + D-glucosamine 6-phosphate (EC 2.6.1.16; L-GLN-FRUCT-6-P-AMINOTRANS-RXN)
4. D-glucosamine 6-phosphate + acetyl-CoA => N-acetyl-D-glucosamine 6-phosphate + H+ + coenzyme A (EC 2.3.1.4; GLUCOSAMINEPNACETYLTRANS-RXN)
5. N-acetyl-D-glucosamine 6-phosphate => N-acetyl-α-D-glucosamine 1-phosphate (EC 5.4.2.3; PHOSACETYLGLUCOSAMINEMUT-RXN)
6. UTP + N-acetyl-α-D-glucosamine 1-phosphate + H+ => UDP-N-acetyl-α-D-glucosamine + diphosphate (EC 2.7.7.23; NAG1P-URIDYLTRANS-RXN)

Genes (6): Gfpt1, Gfpt2, Gnpnat1, Pgm3, Pgm1, Uap1
